RASSF2 (Ras association (RalGDS/AF-6) domain family member 2)
Signalling relations curated in SPIKE. Organism: Homo sapiens.

Upstream: MYC inhibits (-) RASSF2 by transcription regulation. MYC putative target genes [Zeller 2006, PMID 17093053]
Interacts with: KPNA3 (IP) [PMID 16713569]; KRAS (Y2H) [PMID 12732644, 17145710]; ADRM1 (IP) [PMID 16713569]